# E4031
Type: synthetic organic

Targets:
Kv10.1 [KCNH1] (channel blocker; pIC50 6.4; human; PMID 12522086)
Kv11.1 [KCNH2] (channel blocker, family selective; pIC50 8.1; human; PMID 9449325)
Kv11.1 [Kcnh2] (channel blocker; pKd 7.0; rat; PMID 9390998)
Kv11.2 [Kcnh6] (channel blocker; pKd 6.9; rat; PMID 9390998)
Kv11.3 [Kcnh7] (channel blocker; pKd 6.7; rat; PMID 9390998)